Microcystins
Rattus norvegicus, Comparative Toxicogenomics Database, MeSH D052998

Microcystins affects the expression of mRNA:
- Gstk1, Gstm1, Gstm3, Gsto1, Gsto2, Gstp1, Gstt1, Gstt2, Gstz1, Mgst1 (PMID 19790251)

Microcystins results in increased expression of mRNA:
- Gsta3, Gsta4, Gstm2, Gstk1, Gstp1, Gstt1, Mgst1 (PMID 19790251)
- Bax, Tp53 (PMID 19760617)

Microcystins results in decreased expression of mRNA:
- Gsta3, Gsta4, Gstm2, Gstm3, Gsto1, Gstt2, Gstz1 (PMID 19790251)
- Bcl2 (PMID 19760617)

Microcystins analog results in increased expression of mRNA:
- Gclc, Gpx1, Gstp1 (PMID 24964298)

Microcystins results in increased expression of protein:
- Bax, Tp53 (PMID 19760617)

Microcystins results in decreased expression of protein:
- Bcl2 (PMID 19760617)

Microcystins analog results in decreased expression of mRNA:
- Gsr (PMID 24964298)

Interactions in context:
- Buthionine Sulfoximine inhibits the reaction [Microcystins analog results in increased expression of GCLC mRNA] (PMID 24964298)
- Buthionine Sulfoximine promotes the reaction [Microcystins analog results in increased expression of GPX1 mRNA] (PMID 24964298)
- Buthionine Sulfoximine inhibits the reaction [Microcystins analog results in decreased expression of GSR mRNA] (PMID 24964298)
- Buthionine Sulfoximine inhibits the reaction [Microcystins analog results in increased expression of GSTP1 mRNA] (PMID 24964298)

Effects on cell and tissue processes:
- [Microcystins analog co-treated with Buthionine Sulfoximine] results in decreased glutamate-cysteine ligase activity, in Liver (PMID 24964298)
- Microcystins analog results in decreased glutamate-cysteine ligase activity, in Liver (PMID 24964298)
- [Microcystins analog co-treated with Buthionine Sulfoximine] results in decreased glutathione peroxidase activity, in Liver (PMID 24964298)
- Microcystins analog results in decreased glutathione peroxidase activity, in Liver (PMID 24964298)
